Disease: Muscular dystrophy-dystroglycanopathy
KEGG disease H02307
Category: Inherited metabolic disorder

Muscular dystrophies due to reduced glycosylation of alpha-dystroglycan have emerged as a common group of conditions, now referred to as dystroglycanopathies. The phenotypic severity of dystroglycanopathy patients is extremely variable. The most severe clinical spectrum (type A) is characterized by congenital muscular dystrophy with severe structural brain and eye abnormalities. Conversely, the mildest clinical spectrum (type C) is with limb-girdle muscular dystrophy. Type B is an intermediate phenotype between type A and C.

[Genes]
POMT1 (protein O-mannosyltransferase 1)
POMT2 (protein O-mannosyltransferase 2)
POMGNT1 (protein O-linked mannose N-acetylglucosaminyltransferase 1 (beta 1,2-))
FKTN (fukutin)
FKRP (fukutin related protein)
LARGE (LARGE xylosyl- and glucuronyltransferase 1)
ISPD (CDP-L-ribitol pyrophosphorylase A)
GTDC2 (protein O-linked mannose N-acetylglucosaminyltransferase 2 (beta 1,4-))
DAG1 (dystroglycan 1)
TMEM5 (ribitol xylosyltransferase 1)
B3GALNT2 (beta-1,3-N-acetylgalactosaminyltransferase 2)
POMK (protein O-mannose kinase)
B3GNT1 (beta-1,4-glucuronyltransferase 1)
GMPPB (GDP-mannose pyrophosphorylase B)

[Pathways]
Mannose type O-glycan biosynthesis (hsa00515)
Cytoskeleton in muscle cells (hsa04820)

[Networks]
O-Glycan biosynthesis (nt06013)
Cytoskeleton in muscle cells (nt06539)

[Subgroups]
Muscular dystrophy-dystroglycanopathy type A
Muscular dystrophy-dystroglycanopathy type B
Muscular dystrophy-dystroglycanopathy type C

[Classification]
Human diseases in ICD-11 classification > 08 Diseases of the nervous system > Diseases of neuromuscular junction or muscle > Primary disorders of muscles > 8C70  Muscular dystrophy
Pathway-based classification of diseases > Glycan/glycoprotein metabolism > nt06013  O-Glycan biosynthesis
Pathway-based classification of diseases > Cellular processes > nt06539  Cytoskeleton in muscle cells

[Cross-references]
ICD-11: 8C70.6
MeSH: D058494
OMIM: 236670 613155 609308 616538

[References]
Godfrey C et al. Refining genotype phenotype correlations in muscular dystrophies with defective glycosylation of dystroglycan. Brain 130:2725-35 (2007) doi:10.1093/brain/awm212
Balci B et al. An autosomal recessive limb girdle muscular dystrophy (LGMD2) with mild mental retardation is allelic to Walker-Warburg syndrome (WWS) caused by a mutation in the POMT1 gene. Neuromuscul Disord 15:271-5 (2005) doi:10.1016/j.nmd.2005.01.013
